(R)-Methylmalonyl-CoA
KEGG compound C01213
Also called: L-Methylmalonyl-CoA

[Properties]
* Formula: C25H40N7O19P3S
* Exact mass: 867.1313
* Mol weight: 867.61

[Reactions]
* (R)-Methylmalonyl-CoA <=> Succinyl-CoA (R00833, EC 5.4.99.2)
* (R)-Methylmalonyl-CoA <=> (S)-Methylmalonyl-CoA (R02765, EC 5.1.99.1)
* (S)-Methylmalonate semialdehyde + CoA + NAD+ <=> (R)-Methylmalonyl-CoA + NADH + H+ (R03381, EC 1.2.1.-)
* Methylmalonate + CoA + ATP <=> (R)-Methylmalonyl-CoA + AMP + Diphosphate (R03383, EC 6.2.1.-)

[Pathways]
* Valine, leucine and isoleucine degradation (map00280)
* Glyoxylate and dicarboxylate metabolism (map00630)
* Propanoate metabolism (map00640)
* Carbon fixation pathways in prokaryotes (map00720)
* Metabolic pathways (map01100)
* Microbial metabolism in diverse environments (map01120)
* Carbon metabolism (map01200)
* Cobalamin transport and metabolism (map04980)

[Modules]
* Ethylmalonyl pathway (M00373)
* Hydroxypropionate-hydroxybutylate cycle (M00375)
* 3-Hydroxypropionate bi-cycle (M00376)
* Propanoyl-CoA metabolism, propanoyl-CoA => succinyl-CoA (M00741)

[Classification]
* Lipids > FA  Fatty acyls > FA07 Fatty esters > FA0705 Fatty acyl CoAs

[Cross-references]
* PubChem: 4435
* LIPIDMAPS: LMFA07050152
* PDB-CCD: MCA[PDBj]
* NIKKAJI: J890.616E
